OptFlux repository model iFap484: Tyrosine, Tryptophan, and Phenylalanine
Organism: Faecalibacterium prausnitzii
11 reactions and 12 genes.

1. 3-phosphoshikimate 1-carboxyvinyltransferase, EC 2.5.1.19
   Phosphoenolpyruvate_C3H5O6P + Shikimate 5-phosphate_C7H11O8P <-> Phosphate_H3O4P + 5-O-(1-Carboxyvinyl)-3-phosphoshikimate_C10H13O10P  (cytosol)
   Genes: FAEPRAA2165_00014

2. chorismate synthase, EC 4.2.3.5
   5-O-(1-Carboxyvinyl)-3-phosphoshikimate_C10H13O10P -> Phosphate_H3O4P + chorismate_C10H10O6  (cytosol)
   Genes: FAEPRAA2165_00018

3. chorismate mutase, EC 5.4.99.5
   chorismate_C10H10O6 -> Prephenate_C10H10O6  (cytosol)
   Genes: FAEPRAA2165_00020 and FAEPRAA2165_02145

4. prephenate dehydrogenase, EC 1.3.1.12
   NAD+_C21H27N7O14P2 + Prephenate_C10H10O6 -> CO2_CO2 + NADH_C21H29N7O14P2 + 3-(4-Hydroxyphenyl)pyruvate_C9H8O4  (cytosol)
   Genes: FAEPRAA2165_00013

5. phenylalanine dehydrogenase
   H+ + Ammonium_H3N + NADH_C21H29N7O14P2 + Phenylpyruvate_C9H8O3 -> H2O_H2O + NAD+_C21H27N7O14P2 + L-Phenylalanine_C9H11NO2  (cytosol)
   Genes: FAEPRAA2165_00671 and FAEPRAA2165_00486

6. 3-deoxy-D-arabino-heptulosonate 7-phosphate synthetase, EC 2.5.1.54
   H2O_H2O + Phosphoenolpyruvate_C3H5O6P + D-Erythrose 4-phosphate_C4H9O7P -> Phosphate_H3O4P + 2-Dehydro-3-deoxy-D-arabino-heptonate 7-phosphate_C7H13O10P  (cytosol)
   Genes: FAEPRAA2165_00015 and FAEPRAA2165_01352

7. 3-dehydroquinate synthase, EC 4.2.3.4
   2-Dehydro-3-deoxy-D-arabino-heptonate 7-phosphate_C7H13O10P -> Phosphate_H3O4P + 3-Dehydroquinate_C7H10O6  (cytosol)
   Genes: FAEPRAA2165_00019

8. 3-dehydroquinate dehydratase, irreversible, EC 4.2.1.10
   3-Dehydroquinate_C7H10O6 -> H2O_H2O + 3-Dehydroshikimate_C7H8O5  (cytosol)
   Genes: FAEPRAA2165_00016 and FAEPRAA2165_00700

9. tyrosine transaminase, EC 2.6.1.1, 2.6.1.5, 2.6.1.57
   2-Oxoglutarate_C5H6O5 + L-Tyrosine_C9H11NO3 <-> L-Glutamate_C5H9NO4 + 3-(4-Hydroxyphenyl)pyruvate_C9H8O4  (cytosol)
   Genes: FAEPRAA2165_00671 and FAEPRAA2165_00486

10. phenylalanine transaminase
   L-Glutamate_C5H9NO4 + Phenylpyruvate_C9H8O3 -> 2-Oxoglutarate_C5H6O5 + L-Phenylalanine_C9H11NO2  (cytosol)
   Genes: FAEPRAA2165_00671 and FAEPRAA2165_00486

11. prephenate dehydratase, EC 4.2.1.51
   H+ + Prephenate_C10H10O6 -> H2O_H2O + CO2_CO2 + Phenylpyruvate_C9H8O3  (cytosol)
   Genes: FAEPRAA2165_00020

Genes: FAEPRAA2165_00020, FAEPRAA2165_02145, FAEPRAA2165_00018, FAEPRAA2165_00015, FAEPRAA2165_01352, FAEPRAA2165_00019, FAEPRAA2165_00016, FAEPRAA2165_00700, FAEPRAA2165_00671, FAEPRAA2165_00486, FAEPRAA2165_00013, FAEPRAA2165_00014